IscR regulon
Oceanospirillum sp. MED92, RegPrecise 3

Biological process: Iron-sulfur cluster biogenesis
Effector: Iron-sulfur cluster redox state
Regulator family: Rrf2
Regulator locus tag: MED92_00535
Regulog: IscR - Oceanospirillales/Alteromonadales
Regulator type: Transcription factor
Regulation mode: activator (repressor)
Size: 9 genes in 3 operons
Method: comparative genomics reconstruction; positions are relative to the first gene's start codon

Regulated operons:
Operon erpA
  Site: ATACTTGACTGAATTGCTTGGTTAA at -61 (score 6.1)
  erpA (MED92_17445): ErpA, essential respiratory protein A / probable iron binding protein from the HesB_IscA_SufA family
Operon nfuA
  Site: ATAGTTGATCAATTTACTCGGGATT at -79 (score 6.1)
  nfuA (MED92_12256): NfuA Fe-S protein maturation
Operon iscR-iscS-iscU-iscA-hscB-hscA-fdx
  Site: TTAATTGACCTTTTTGGTCGGGTAT at -68 (score 5.4)
  iscR (MED92_00535): Iron-sulfur cluster regulator IscR
  iscS (MED92_00540): Cysteine desulfurase (EC 2.8.1.7), IscS subfamily
  iscU (MED92_00545): Iron-sulfur cluster assembly scaffold protein IscU
  iscA (MED92_00550): Iron binding protein IscA for iron-sulfur cluster assembly
  hscB (MED92_00555): Chaperone protein HscB
  hscA (MED92_00560): Chaperone protein HscA
  fdx (MED92_00565): ferredoxin, 2Fe-2S type, ISC system
